Organism: Homo sapiens

Ligands in cell-cell communication lists:
(-)-alpha-Narcotine: listed by MetaLinksDB; metabolite binding; score 900
(±)-alpha-Narcotine: listed by MetaLinksDB; metabolite binding; score 927
2-Ethylpyrazine: listed by MetaLinksDB; metabolite binding; score 900
Amygdalin: listed by MetaLinksDB; metabolite binding; score 900
Arbutin: listed by MetaLinksDB; metabolite binding; score 900
Coumarin: listed by MetaLinksDB; metabolite binding; score 900
Isohumulone A: listed by MetaLinksDB; metabolite binding; score 900
Quassin: listed by MetaLinksDB; metabolite binding; score 900

Receptor: TAS2R50
Protein name: Taste receptor type 2 member 50